GEL complex subunit OPTI
KEGG ortholog K26496
Symbol: RAB5IF

Diseases:
  Craniofacial dysmorphism, skeletal anomalies, and mental retardation syndrome (H02415)

Functional classification:
  KEGG Orthology (KO) > Brite Hierarchies > Protein families: genetic information processing > Membrane trafficking
  Membrane trafficking > Endosome - Lysosome transport > Rab GTPases and associated proteins > Rab associated proteins
  Membrane trafficking > Endoplasmic reticulum (ER) - Golgi transport > Others > Multi-pass translocon (MPT) complex

Genes in model organisms:
  Homo sapiens (human): RAB5IF
  Mus musculus (house mouse): Rab5if
  Drosophila melanogaster (fruit fly): CG12107
  Caenorhabditis elegans (nematode): F44E7.9
  Rattus norvegicus (rat): Rab5if
  Danio rerio (zebrafish): rab5if

References:
  Moutaoufik MT et al. Rewiring of the Human Mitochondrial Interactome during Neuronal Reprogramming Reveals Regulators of the Respirasome and Neurogenesis. iScience 19:1114-1132 (2019) doi:10.1016/j.isci.2019.08.057
